MNXR144022: RXN-4724.c

Reaction: UDP (MNXM1102128) + 7-(alpha-D-glucosyl)dihydrozeatin (MNXM17297) + H(+) (MNXM1) = UDP-alpha-D-glucose (MNXM1364019) + Dihydrozeatin (MNXM1371433)
Mass and charge balanced.
Compounds:
- UDP (MNXM1102128; chebi:58223), C9H11N2O12P2, charge -3, SMILES O=C1C=CN([C@@H]2O[C@H](COP(=O)([O-])OP(=O)([O-])[O-])[C@@H](O)[C@H]2O)C(=O)N1
- 7-(alpha-D-glucosyl)dihydrozeatin (MNXM17297; chebi:133475), C16H25N5O6, charge 0, SMILES CC(CO)CCNC1=NC=NC2=C1N([C@H]1O[C@H](CO)[C@@H](O)[C@H](O)[C@H]1O)C=N2
- H(+) (MNXM1; mnx:PROTON), H, charge 1, SMILES [H+]
- UDP-alpha-D-glucose (MNXM1364019; chebi:58885), C15H22N2O17P2, charge -2, SMILES O=C1C=CN([C@@H]2O[C@H](COP(=O)([O-])OP(=O)([O-])O[C@H]3O[C@H](CO)[C@@H](O)[C@H](O)[C@H]3O)[C@@H](O)[C@H]2O)C(=O)N1
- Dihydrozeatin (MNXM1371433; keggC:C02029), C10H15N5O, charge 0, SMILES C[C@H](CO)CCNC1=C2N=CNC2=NC=N1
EC numbers: 2.4.1; 2.4.1.-

The same reaction in each source database:
- MetaCyc RXN-4724: UDP-alpha-D-glucose + dihydrozeatin => H+ + dihydrozeatin-7-N-glucose + UDP
- ModelSEED rxn23981 (RXN-4724.c): Dihydrozeatin + UDP-GLUCOSE = UDP + dihydrozeatin-7-N-glucose
- ModelSEED rxn23982 (RXN-4724.c.metaexp.CPD-12575): UDP-glucose + Dihydrozeatin = UDP + dihydrozeatin-7-N-glucose
